MRPL45: pathway-derived functional interactions
Reactome functional interaction network. Organism: Homo sapiens.

- MRPL45 is acted on by [catalysis, same complex, shared input] AURKAIP1, CHCHD1, DAP3, ERAL1, KGD4, MRPS10, MRPS11, MRPS12, MRPS14, MRPS15, MRPS16, MRPS17, MRPS18A, MRPS18B, MRPS18C, MRPS2, MRPS21, MRPS22, MRPS23, MRPS24, MRPS25, MRPS26, MRPS27, MRPS28, MRPS30, MRPS31, MRPS33, MRPS34, MRPS35, MRPS5, MRPS6, MRPS7, MRPS9, PTCD3.
- MRPL45 is acted on by [catalysis, shared input] MTIF2, MTIF3.
- MRPL45 is functionally linked, without direction, to [same complex, shared input] GFM1, GFM2, MRPL58, MRRF, MTRF1L, TUFM.
- MRPL45 is functionally linked, without direction, to [same complex] GADD45GIP1, MRPL1, MRPL10, MRPL11, MRPL12, MRPL13, MRPL14, MRPL15, MRPL16, MRPL17, MRPL18, MRPL19, MRPL2, MRPL20, MRPL21, MRPL22, MRPL23, MRPL24, MRPL27, MRPL28, MRPL3, MRPL30, MRPL32, MRPL33, MRPL34, MRPL35, MRPL36, MRPL37, MRPL38, MRPL39, MRPL4, MRPL40, MRPL41, MRPL42, MRPL43, MRPL44, MRPL46, MRPL47, MRPL48, MRPL49, MRPL50, MRPL51, MRPL52, MRPL53, MRPL54, MRPL55, MRPL57, MRPL9, OXA1L.